GW 506033X
Rattus norvegicus, Comparative Toxicogenomics Database, MeSH C000617853

GW 506033X results in increased phosphorylation of protein:
- Mapk1, Mapk3 (PMID 32574669)
- Eif2s1 (PMID 24211709)

GW 506033X results in decreased phosphorylation of protein:
- Eif2ak2, Eif2s1 (PMID 17761171)

GW 506033X results in decreased activity of protein:
- Cdk2 (PMID 19046382)

Interactions in context:
- GW 506033X inhibits the reaction [satratoxin G results in increased expression of BAX mRNA] (PMID 18535002)
- GW 506033X inhibits the reaction [[manganese chloride results in increased abundance of Manganese] which results in increased cleavage of CASP3 protein] (PMID 32574669)
- GW 506033X inhibits the reaction [Potassium deficiency results in increased activity of CDK2 protein] (PMID 19046382)
- GW 506033X inhibits the reaction [Thapsigargin results in increased expression of DDIT3 mRNA] (PMID 32574669)
- GW 506033X inhibits the reaction [Tunicamycin results in increased expression of DDIT3 mRNA] (PMID 32574669)
- GW 506033X inhibits the reaction [satratoxin G results in increased expression of DFFB mRNA] (PMID 18535002)
- GW 506033X inhibits the reaction [Freund's Adjuvant results in increased expression of EIF2AK2 mRNA] (PMID 26782432)
- GW 506033X inhibits the reaction [Freund's Adjuvant results in increased expression of EIF2AK2 protein] (PMID 26782432)
- GW 506033X inhibits the reaction [[manganese chloride results in increased abundance of Manganese] which results in increased cleavage of EIF2AK2 protein] (PMID 32574669)
- GW 506033X inhibits the reaction [Quinolinic Acid results in increased expression of and results in increased cleavage of EIF2AK2 protein] (PMID 24211709)
- GW 506033X inhibits the reaction [satratoxin G results in increased expression of EIF2AK2 mRNA] (PMID 18535002)
- [Camptothecin co-treated with GW 506033X] results in increased phosphorylation of EIF2S1 protein (PMID 19046382)
- [homocysteic acid co-treated with GW 506033X] results in increased phosphorylation of EIF2S1 protein (PMID 19046382)
- [Quinolinic Acid co-treated with GW 506033X] results in increased phosphorylation of EIF2S1 protein (PMID 24211709)
- GW 506033X promotes the reaction [Potassium deficiency results in decreased phosphorylation of GSK3A protein] (PMID 19046382)
- GW 506033X promotes the reaction [Potassium deficiency results in decreased phosphorylation of GSK3B protein] (PMID 19046382)
- GW 506033X inhibits the reaction [Freund's Adjuvant results in increased expression of HMGB1 mRNA] (PMID 26782432)
- GW 506033X inhibits the reaction [Freund's Adjuvant results in increased expression of HMGB1 protein] (PMID 26782432)
- GW 506033X promotes the reaction [[manganese chloride results in increased abundance of Manganese] which results in increased expression of HMOX1 protein] (PMID 32574669)
- GW 506033X inhibits the reaction [Thapsigargin results in increased expression of HSPA5 mRNA] (PMID 32574669)
- GW 506033X inhibits the reaction [Tunicamycin results in increased expression of HSPA5 mRNA] (PMID 32574669)
- GW 506033X inhibits the reaction [Quinolinic Acid results in increased expression of IL1B protein] (PMID 24211709)
- GW 506033X promotes the reaction [[manganese chloride results in increased abundance of Manganese] which results in increased phosphorylation of MAPK1 protein] (PMID 32574669)
- GW 506033X promotes the reaction [[manganese chloride results in increased abundance of Manganese] which results in increased phosphorylation of MAPK3 protein] (PMID 32574669)
- GW 506033X inhibits the reaction [Thapsigargin results in increased phosphorylation of MAPK8 protein] (PMID 32574669)
- GW 506033X inhibits the reaction [satratoxin G results in increased expression of TP53 mRNA] (PMID 18535002)

Effects on cell and tissue processes:
- GW 506033X inhibits the reaction [Potassium deficiency results in increased apoptotic process], in Cerebellum, Neurons, Cells, Cultured (PMID 19046382)
- GW 506033X inhibits the reaction [satratoxin G results in increased apoptotic process], in PC12 Cells (PMID 18535002)
- GW 506033X inhibits the reaction [Camptothecin results in increased cell death], in Embryo, Mammalian, Neocortex, Neurons, Cells, Cultured (PMID 19046382)
- GW 506033X inhibits the reaction [homocysteic acid results in increased cell death], in Embryo, Mammalian, Neocortex, Neurons, Cells, Cultured (PMID 19046382)
- GW 506033X inhibits the reaction [[manganese chloride results in increased abundance of Manganese] which results in decreased cellular metabolic process], in PC12 Cells (PMID 32574669)
- GW 506033X inhibits the reaction [[manganese chloride results in increased abundance of Manganese] which results in increased cellular response to DNA damage stimulus], in PC12 Cells (PMID 32574669)
- GW 506033X inhibits the reaction [Thapsigargin results in increased cellular response to DNA damage stimulus], in PC12 Cells (PMID 32574669)
- GW 506033X inhibits the reaction [Tunicamycin results in increased cellular response to DNA damage stimulus], in PC12 Cells (PMID 32574669)
- GW 506033X inhibits the reaction [Quinolinic Acid results in increased neuron death], in Cerebrum, Corpus Striatum (PMID 24211709)
- GW 506033X inhibits the reaction [[Quinolinic Acid results in increased neuron death] which results in increased cleavage of CASP3 protein], in Cerebrum, Corpus Striatum (PMID 24211709)
